Organism: Staphylococcus aureus (strain USA300 / TCH1516)

Sub-pathway: CTP from UDP
Step 2 of 2: CTP synthase, gene pyrG (USA300HOU_2115), UniProt A8YY92, EC 6.3.4.2
  UTP + L-glutamine + ATP + H2O = CTP + L-glutamate + ADP + phosphate + 2 H(+) [RHEA:26426]
  L-glutamine + H2O = L-glutamate + NH4(+) [RHEA:15889]
  UTP + NH4(+) + ATP = CTP + ADP + phosphate + 2 H(+) [RHEA:16597]
  Regulation: Allosterically activated by GTP, when glutamine is the substrate; GTP has no effect on the reaction when ammonia is the substrate. The allosteric effector GTP functions by stabilizing the protein conformation that binds the tetrahedral intermediate(s) formed during glutamine hydrolysis. Inhibited by the product CTP, via allosteric rather than competitive inhibition.
  Function: Catalyzes the ATP-dependent amination of UTP to CTP with either L-glutamine or ammonia as the source of nitrogen. Regulates intracellular CTP levels through interactions with the four ribonucleotide triphosphates.
  Evidence for the pathway: by sequence model

Pathway: CTP biosynthesis via de novo pathway (pyrimidine metabolism) in Staphylococcus aureus (strain USA300 / TCH1516).
